Organism: Yersinia pestis

Sub-pathway: UDP from UMP (UMPK route)
Step 1 of 1: Uridylate kinase, gene pyrH (YPO1046), UniProt Q8ZH64, EC 2.7.4.22
  UMP + ATP = UDP + ADP [RHEA:24400]
  Regulation: Allosterically activated by GTP. Inhibited by UTP.
  Location: Cytoplasm
  Function: Catalyzes the reversible phosphorylation of UMP to UDP.
  Evidence for the pathway: by sequence model

Sub-pathway: CTP from UDP
Step 2 of 2: CTP synthase, gene pyrG (YPO3377), UniProt Q8ZBN1, EC 6.3.4.2
  UTP + L-glutamine + ATP + H2O = CTP + L-glutamate + ADP + phosphate + 2 H(+) [RHEA:26426]
  L-glutamine + H2O = L-glutamate + NH4(+) [RHEA:15889]
  UTP + NH4(+) + ATP = CTP + ADP + phosphate + 2 H(+) [RHEA:16597]
  Regulation: Allosterically activated by GTP, when glutamine is the substrate; GTP has no effect on the reaction when ammonia is the substrate. The allosteric effector GTP functions by stabilizing the protein conformation that binds the tetrahedral intermediate(s) formed during glutamine hydrolysis. Inhibited by the product CTP, via allosteric rather than competitive inhibition.
  Function: Catalyzes the ATP-dependent amination of UTP to CTP with either L-glutamine or ammonia as the source of nitrogen. Regulates intracellular CTP levels through interactions with the four ribonucleotide triphosphates.
  Evidence for the pathway: by sequence model

Pathway: CTP biosynthesis via de novo pathway (pyrimidine metabolism) in Yersinia pestis.
